Metallothionein-3 complex
Mus musculus, CORUM

Metallothionein-3 consists of 16 proteins but only five were identified.

Cell line: brain
Purification: affinity chromatography technologies; mass spectrometry studies of complexes
Reference: PMID 17018872

Subunits (6):
- Hsp90ab1 (heat shock protein 90 alpha (cytosolic), class B member 1): Heat shock protein HSP 90-beta 
- Mt3 (metallothionein 3): Metallothionein-3 
- Hspa1a (heat shock protein family A (Hsp70) member 1A): Heat shock 70 kDa protein 1A
- Actb (actin, beta): Actin, cytoplasmic 1
- Dpysl2 (dihydropyrimidinase-like 2): Dihydropyrimidinase-related protein 2 
- Ckb (creatine kinase, brain): Creatine kinase B-type
